# 33 kDa chaperonin (hslO, b3401, UniProt P0A6Y5)

Organism: Escherichia coli K-12 MG1655
General function: response to heat
Specific function: Redox regulated molecular chaperone. Protects both thermally unfolding and oxidatively damaged proteins from irreversible aggregation. Plays an important role in the bacterial defense system toward oxidative stress.

## Gene Ontology
Function: cytoplasm; identical protein binding; protein folding; response to heat